MNXR200777: reaction in the MetaNetX namespace

Reaction: holo-[peptidyl-carrier protein] (MNXM1090317) + L-threonyl-5'-AMP (MNXM18960) = L-threonyl-[peptidyl-carrier protein] (MNXM1091185) + AMP (MNXM728294)
Not balanced or not checked.
Compounds:
- holo-[peptidyl-carrier protein] (MNXM1090317; rheaG:11480)
- L-threonyl-5'-AMP (MNXM18960; chebi:64847), C14H20N6O9P, charge -1, SMILES C[C@@H](O)[C@H](N)C(=O)OP(=O)([O-])OC[C@H]1O[C@@H](N2C=NC3=C2N=CN=C3N)[C@H](O)[C@@H]1O
- L-threonyl-[peptidyl-carrier protein] (MNXM1091185; rheaG:15908)
- AMP (MNXM728294; chebi:456215), C10H12N5O7P, charge -2, SMILES NC1=NC=NC2=C1N=CN2[C@@H]1O[C@H](COP(=O)([O-])[O-])[C@@H](O)[C@H]1O

The same reaction in each source database:
- Rhea 61692: L-threonyl-5'-AMP + holo-[peptidyl-carrier protein] = L-threonyl-[peptidyl-carrier protein] + AMP
